Relations of Homo sapiens PIGA in KEGG, through Pathway Commons
Pathway Commons derived these pairs by rule from the database's reactions. Any PMIDs belong to those reactions, and may not test the pair.

PIGA catalyses a step that follows the step catalysed by B3GLCT; B4GALT5; ENTPD3; EXTL3; GBGT1; GCNT3; GCNT4; GXYLT1; GYS2; LFNG; MBOAT7 [PMID 8900170, 9463366, 10944123, 16162815, 18094042, 18772128]; MGAT5B; OGT; PLOD3; PNPT1; POGLUT1; POMGNT1.
PIGA catalyses a step that precedes the step catalysed by AK3; B3GLCT; ENTPD3; ENTPD5; EXTL3; GBGT1; GCNT3; GCNT4; GXYLT1; LFNG; MGAT5B; OGT; PLOD3; PNPT1; POGLUT1; POMGNT1.